Pathway: iron-sulfur cluster biosynthesis
Organism: Glaesserella parasuis serovar 5 (strain SH0165) (Haemophilus parasuis)

Class: Cofactor biosynthesis

Member: Cysteine desulfurase IscS, gene iscS (HAPS_0053), UniProt B8F356, EC 2.8.1.7
  (sulfur carrier)-H + L-cysteine = (sulfur carrier)-SH + L-alanine [RHEA:43892]
  Cofactors: pyridoxal 5'-phosphate
  Location: Cytoplasm
  Function: Master enzyme that delivers sulfur to a number of partners involved in Fe-S cluster assembly, tRNA modification or cofactor biosynthesis. Catalyzes the removal of elemental sulfur atoms from cysteine to produce alanine. Functions as a sulfur delivery protein for Fe-S cluster synthesis onto IscU, an Fe-S scaffold assembly protein, as well as other S acceptor proteins.
  Evidence for the pathway: by sequence model
